Effects of hypoxic or oxygenated TME on the fate, functionality, and antitumor activity of T cell or CAR T cells
Strategies for Dodging the Obstacles in CAR T Cell Therapy. Pooria Safarzadeh Kozani, et al. Front Oncol. 2021;11:627549. PMC8047470, F7

The effects of hypoxic or oxygenated TME on the fate, functionality, and antitumor activity of T cell or CAR T cells. The upper panel shows the hypoxic TME. In this condition, the low level of O2 leads to the stabilization of HIF-1α which elevates the expression level of CD39 and CD73 leading to the excessive production of adenosine. Adenosine binds to A2AR causing an elevation in the level of cAMP, and cAMP activates PKA. Further on, PKA inhibits TCR and CAR signaling and upregulates the expression of immunosuppresion contributors via CRE. Moreover, HIF-1α elevates the expression level of immunosuppressive genes through HRE. The activated CRE and HRE signaling cascades together reduce the level of INF-γ, IL-12, and IL-2 expression and upregulate TGF-β, IL-10, PD-1, CTLA-4, COX-2, and Treg expression. In the lower panel, supplemental oxygenation or using oxygenation agents elevates the level of O2, therefore, the downstream signaling pathway cannot proceed as it would in the case of a hypoxic microenvironment. TME, tumor microenvironment; HIF-1α, Hypoxia-inducible factor-1α; A2AR, A2A adenosine receptor; PKA, protein kinase A; CRE, cAMP Response Element; CREB, cAMP Response Element-Binding Protein; HRE, Hypoxia Response Element; TCR, T cell receptor; CAR, chimeric antigen receptor.

Automatic matches of the figure's words to Mus musculus gene names (unchecked): Hif1a, tm, Tme
